An enzyme

Reaction
  terephthalate + NADH + H+ + O2 = (1R,6S)-dihydroxycyclohexa-2,4-diene-1,4-dicarboxylate + NAD+

Reactions in KEGG
  Terephthalate + Oxygen + NADH + H+ <=> (3S,4R)-3,4-Dihydroxycyclohexa-1,5-diene-1,4-dicarboxylate + NAD+ (R05148)

Substrates
  terephthalate; NADH; H+; O2

Products
  (1R,6S)-dihydroxycyclohexa-2,4-diene-1,4-dicarboxylate; NAD+

Pathways
  Polycyclic aromatic hydrocarbon degradation (map00624)
  Metabolic pathways (map01100)
  Microbial metabolism in diverse environments (map01120)

This enzyme is terephthalate 1,2-dioxygenase.
EC 1.14.12.15
Class: Oxidoreductases > Acting on paired donors, with incorporation or reduction of molecular oxygen > With NADH or NADPH as one donor, and incorporation of two atoms of oxygen into the other donor
Systematic name: benzene-1,4-dicarboxylate,NADH:oxygen oxidoreductase (1,2-hydroxylating)
Also called: benzene-1,4-dicarboxylate 1,2-dioxygenase; 1,4-dicarboxybenzoate 1,2-dioxygenase

Comment
  Has been shown to contain a Rieske [2Fe-2S] cluster

Orthologs
  terephthalate 1,2-dioxygenase oxygenase component beta subunit (tphA3, K18075)
  terephthalate 1,2-dioxygenase oxygenase component alpha subunit (tphA2, K18074)

History
  EC 1.14.12.15 created 1999

References
  Schlafli HR et al. Terephthalate 1,2-dioxygenase system from Comamonas testosteroni T-2: purification and some properties of the oxygenase component. J Bacteriol 176:6644-52 (1994) PMID:7961417
